Automatic matches of the figure's words to Homo sapiens gene names (unchecked): TNF, IRF3, GZMB
Automatic matches of the figure's words to Mus musculus gene names (unchecked): Tnf, Irf3, Gzmb

Caption: The cGAS-STING-TBK1 signaling pathway. Various DNA derived from virus, dying tumor cells or nucleus and mitochondria binds to and activates the cytosolic DNA sensor cGAS. cGAS utilizes GTP and ATP to produce the second messenger cGAMP, which directly binds to the ER-localized adaptor protein STING. Stimuli other than cGAMP, CDNs derived from bacteria can also activate STING. Subsequently, STING alters into a more closed conformation and transfers to the Golgi via the ERGIC, where it binds and activates the kinase TBK1 and IKK, which phosphorylate IRF3 and IκBα, respectively. Then, Phosphorylated IRF3 and IκBα dimerize and enter the nucleus, initiating the transcription of Type I IFN, TNF and IL6. These cytokines play a pivotal role in host defense, inflammation and antitumor immunity. Abbreviations: cGAS, cyclic GMP-AMP synthase; STING, stimulator of interferon genes; TBK1, TANK-binding kinase 1; cGAMP, cyclic GMP-AMP; ER, endoplasmic reticulum; CDNs, cyclic dinucleotides; ERGIC, ER-Golgi intermediate compartment; IKK, IκB kinase; IRF3, interferon regulatory factor 3; TNF, tumour necrosis factor.
Paper: Post-Translational Modifications of cGAS-STING: A Critical Switch for Immune Regulation. Yang Yu, et al. Cells. 2022 Oct;11(19):3043. PMC9563579, F1
Pathway figure: Post-Translational Modifications of cGAS-STING: A Critical Switch for Immune Regulation
